Interleukin-3, Interleukin-5 and GM-CSF signaling

Organism: Homo sapiens
Source: Reactome R-HSA-512988; GO: cytokine-mediated signaling pathway (GO:0019221)

Parent pathway: Signaling by Interleukins
Contains the pathways:
- Interleukin receptor SHC signaling
- Regulation of signaling by CBL

The Interleukin-3 (IL-3), IL-5 and Granulocyte-macrophage colony stimulating factor (GM-CSF) receptors form a family of heterodimeric receptors that have specific alpha chains but share a common beta subunit, often referred to as the common beta (Bc). Both subunits contain extracellular conserved motifs typical of the cytokine receptor superfamily. The cytoplasmic domains have limited similarity with other cytokine receptors and lack detectable catalytic domains such as tyrosine kinase domains.
IL-3 is a 20-26 kDa product of CD4+ T cells that acts on the most immature marrow progenitors. IL-3 is capable of inducing the growth and differentiation of multi-potential hematopoietic stem cells, neutrophils, eosinophils, megakaryocytes, macrophages, lymphoid and erythroid cells. IL-3 has been used to support the proliferation of murine cell lines with properties of multi-potential progenitors, immature myeloid as well as T and pre-B lymphoid cells (Miyajima et al. 1992). IL-5 is a hematopoietic growth factor responsible for the maturation and differentiation of eosinophils. It was originally defined as a T-cell-derived cytokine that triggers activated B cells for terminal differentiation into antibody-secreting plasma cells. It also promotes the generation of cytotoxic T-cells from thymocytes. IL-5 induces the expression of IL-2 receptors (Kouro & Takatsu 2009). GM-CSF is produced by cells (T-lymphocytes, tissue macrophages, endothelial cells, mast cells) found at sites of inflammatory responses. It stimulates the growth and development of progenitors of granulocytes and macrophages, and the production and maturation of dendritic cells. It stimulates myeloblast and monoblast differentiation, synergises with Epo in the proliferation of erythroid and megakaryocytic progenitor cells, acts as an autocrine mediator of growth for some types of acute myeloid leukemia, is a strong chemoattractant for neutrophils and eosinophils. It enhances the activity of neutrophils and macrophages. Under steady-state conditions GM-CSF is not essential for the production of myeloid cells, but it is required for the proper development of alveolar macrophages, otherwise, pulmonary alvelolar proteinosis (PAP) develops. A growing body of evidence suggests that GM-CSF plays a key role in emergency hematopoiesis (predominantly myelopoiesis) in response to infection, including the production of granulocytes and macrophages in the bone marrow and their maintenance, survival, and functional activation at sites of injury or insult (Hercus et al. 2009).
All three receptors have alpha chains that bind their specific ligands with low affinity (de Groot et al. 1998). Bc then associates with the alpha chain forming a high affinity receptor (Geijsen et al. 2001), though the in vivo receptor is likely be a higher order multimer as recently demonstrated for the GM-CSF receptor (Hansen et al. 2008).
The receptor chains lack intrinsic kinase activity, instead they interact with and activate signaling kinases, notably Janus Kinase 2 (JAK2). These phosphorylate the common beta subunit, allowing recruitment of signaling molecules such as Shc, the phosphatidylinositol 3-kinases (PI3Ks), and the Signal Transducers and Activators of Transcription (STATs). The cytoplasmic domain of Bc has two distinct functional domains: the membrane proximal region mediates the induction of proliferation-associated genes such as c-myc, pim-1 and oncostatin M. This region binds multiple signal-transducing proteins including JAK2 (Quelle et al. 1994), STATs, c-Src and PI3 kinase (Rao and Mufson, 1995). The membrane distal domain is required for cytokine-induced growth inhibition and is necessary for the viability of hematopoietic cells (Inhorn et al. 1995). This region interacts with signal-transducing proteins such as Shc (Inhorn et al. 1995) and SHP and mediates the transcriptional activation of c-fos, c-jun, c-Raf and p70S6K (Reddy et al. 2000).
Figure reproduced by permission from Macmillan Publishers Ltd: Leukemia, WL Blalock et al. 13:1109-1166, copyright 1999. Note that residue numbering in this diagram refers to the mature Common beta chain with signal peptide removed.
PMID: 10450743, 9794243, 19819937, 9766809, 18692472, 8007942, 7567993, 11312115, 7896837, 1590989, 19436055, 10851052

Steps, following the curated links (steps without a link are placed after those that make their inputs):

Step 1. Interleukin-5 is a homodimer
Human IL-5 is a disulphide-linked homodimer with 115 amino-acid residues in each chain.
Equation: 2 IL5 -> IL5 homodimer
Takes place in: extracellular region
Where:
  IL5 homodimer = complex of 2 IL5
PMID: 8483502
Next: step 2

Step 2. Interleukin-5 receptor alpha subunit binds Interleukin-5
The Interleukin-5 receptor alpha subunit (IL5Ra) has a single transmembrane domain, a glycosylated extracellular domain and a short (58 amino acids) cytoplasmic tail, containing no tyrosine kinase domain. It binds IL-5 with a relatively low affinity and is not capable of signaling by itself.
The alpha subunit has alternatively spliced soluble forms that are capable of binding IL-5 and act as natural antagonists of IL-5 signaling. The cytoplasmic domain of the alpha chain appears to be critical for IL-5 signaling (Takaki et al. 1993). IL5R alpha chain was found to be constitutively associated with JAK2 (Ogata et al. 1998); the same study found that JAK1 was constitutively associated with Bc, though the consensus is that JAK2 is associated with Bc.
Equation: IL5 homodimer [extracellular region] + IL5RA [plasma membrane] -> IL5 homodimer:IL5RA [plasma membrane]
Where:
  IL5 homodimer:IL5RA = complex of IL5 homodimer, IL5RA
PMID: 1833065, 9516124, 8496674
Next: step 6

Step 3. GM-CSF receptor alpha subunit binds GM-CSF
The GM-CSF receptor alpha subunit has a single transmembrane domain, a glycosylated extracellular domain and a short (54 amino acids) cytoplasmic tail, containing no tyrosine kinase domain (Gearing et al. 1989). It binds GM-CSF with a relatively low affinity, and is not capable of signaling. The cytoplasmic domain of the alpha chain appears to be critical for GM-CSF signaling (Matsuguchi et al. 1997).
Equation: CSF2 [extracellular region] + CSF2RA [plasma membrane] -> GM-CSF:GM-CSF receptor alpha subunit [plasma membrane]
Where:
  GM-CSF:GM-CSF receptor alpha subunit = complex of CSF2, CSF2RA
PMID: 9211889, 2555171
Next: step 5

Step 4. The common beta chain IL3RB binds JAK2
JAK2 associates with IL3 receptor beta chain (IL3RB) better known as the cytokine recetpor common beta chain (Bc). This association was not found to be dependent upon, or influenced by, the presence of GM-CSF or the GM-CSF receptor alpha chain, suggesting that JAK2 and Bc may be constitutively associated (Quelle et al. 1994).
Equation: CSF2RB [plasma membrane] + JAK2 [cytosol] -> IL3RB:JAK2 [plasma membrane]
Where:
  IL3RB:JAK2 = complex of CSF2RB, JAK2
PMID: 8007942
Next: step 8, step 5, step 6

Step 5. GM-CSF receptor alpha:GM-CSF binds Bc
The alpha subunit of the GM-CSF receptor binds GM-CSF with relatively low affinity. Binding of this dimer to the common beta subunit (Bc) confers high affinity binding. Recent models of receptor activation suggest a sequential activation that is initiated by the low-affinity interaction of GM-CSF with the alpha chain to form a binary complex. This binary complex is then able to bind preformed Bc dimers generating a 2:2:2 hexameric complex (Hansen et al. 2008).
Equation: GM-CSF:GM-CSF receptor alpha subunit + IL3RB:JAK2 -> GM-CSF:GM-CSF receptor alpha subunit:Common beta chain:JAK2
Takes place in: plasma membrane
Where:
  GM-CSF:GM-CSF receptor alpha subunit:Common beta chain:JAK2 = complex of GM-CSF:GM-CSF receptor alpha subunit, IL3RB:JAK2
PMID: 1833064, 1702217, 18692472, 19436055
Next: step 9, step 19

Step 6. Interleukin-5:Interleukin-5 receptor alpha binds IL3RB:JAK2
The alpha subunit of the IL5 receptor binds IL-5 with relatively low affinity. Binding of this dimer to the common beta subunit (Bc) confers high affinity binding. Recent models of receptor activation suggest a sequential activation that is initiated by the low-affinity interaction of ligand with the alpha chain to form a binary complex. This binary complex may bind preformed Bc dimers generating a 2:2:2 hexameric complex (Hansen et al. 2008).
Equation: IL5 homodimer:IL5RA + IL3RB:JAK2 -> IL5 homodimer:IL5RA:Common beta chain:JAK2
Takes place in: plasma membrane
Where:
  IL5 homodimer:IL5RA:Common beta chain:JAK2 = complex of IL5 homodimer:IL5RA, IL3RB:JAK2
PMID: 18692472, 2065657, 1833065
Next: step 9, step 19

Step 7. Interleukin-3 receptor alpha subunit binds Interleukin-3
The Interleukin-3 receptor alpha subunit (IL3Ra) has a single transmembrane domain, a glycosylated extracellular domain and a short (53 amino acids) cytoplasmic tail, containing no tyrosine kinase domain (Kitamura et al. 1991). It binds interleukin-3 with low affinity, and is not capable of signaling by itself.
Equation: IL3 [extracellular region] + IL3RA [plasma membrane] -> IL3:IL3RA [plasma membrane]
Where:
  IL3:IL3RA = complex of IL3, IL3RA
PMID: 1833064
Next: step 8

Step 8. Interleukin-3 receptor alpha: Interleukin-3 binds IL3RB:JAK2
The alpha subunit of the IL3 receptor binds IL 3 with low affinity. Binding of this dimer to the common beta subunit (Bc) confers high affinity binding. Recent models of receptor activation suggest a sequential activation that is initiated by the low-affinity interaction of ligand with the alpha chain to form a binary complex. This binary complex is then able to bind preformed Bc dimers generating a 2:2:2 hexameric complex (Hansen et al. 2008). Covalent linkage of the receptor subunits is required for receptor signalling (Stomski et al. 1996).
Equation: IL3:IL3RA + IL3RB:JAK2 -> IL3:IL3RA:IL3RB:JAK2
Takes place in: plasma membrane
Where:
  IL3:IL3RA:IL3RB:JAK2 = complex of IL3:IL3RA, IL3RB:JAK2
PMID: 8649415, 1833064, 10477686, 18692472
Next: step 9, step 19

Step 9. The receptor is activated
Upon ligand binding to the alpha subunit, the alpha and Bc subunits asociate, forming a high affinity receptor. Subsequent signaling may require a disulfide-linked association between the alpha and beta chains (Stomski et al. 1996). While the formation of a 1:1:1 complex of interleukin:alpha subunit:common beta subunit represents a high-affinity binding complex, receptor activation involves the formation of higher order multimeric structures. The stoichiometry of endogenous active receptor complexes is not clear, but studies using dominant-negative, chimeric, and mutant receptors and modeling studies all suggest that a minimum of two Bc subunits are required for receptor activation and signaling (Guthridge et al. 1998, Hansen et al. 2008).
The cytoplasmic region of Bc contains several tyrosines that become phosphorylated on cytokine binding (Sorensen et al. 1989, Duronio et al. 1992, Sakamaki et al. 1992, Pratt et al. 1996). One such site is Y766, numbered according to the Uniprot canonical sequence. Note that in many publications this position is numbered as 750, referring to the mature sequence with signal peptide removed. These phosphorylations are mediated by receptor-associated kinases with JAK2 as the most likely candidate (Quelle et al. 1994, Guthridge et al. 1998). Specific phosphorylations appear to mediate association with different signaling components (Sato et al. 1993), e.g. substitution of F for Y766 prevents Shc phosphorylation (Inhorn et al. 1995) but not JAK2 phosphorylation. Modeling and structural data suggest that the active receptor is at least a dimer of ligand:alpha subunit:common beta subunit complexes (Bagley et al. 1997, Guthridge et al. 1998, Hansen et al. 2008). This fits a model of receptor activation whereby dimerization leads to Jak2 activation by transphosphorylation of the activation sites (Ihle et al. 1995, Guthridge et al. 1998, Hansen et al. 2008), leading to Bc activation by phosphorylation. The active receptors are represented here as dimers of ligand:alpha subunit:common beta subunit complexes.
Equation: 2 High affinity binding complexes of interleukin receptors using the Common beta chain -> High affinity binding complex dimers of cytokine receptors using Bc, inactive JAK2
Takes place in: plasma membrane
Where:
  High affinity binding complexes of interleukin receptors using the Common beta chain = any of IL3:IL3RA:IL3RB:JAK2, GM-CSF:GM-CSF receptor alpha subunit:Common beta chain:JAK2, IL5 homodimer:IL5RA:Common beta chain:JAK2
  High affinity binding complex dimers of cytokine receptors using Bc, inactive JAK2 = any of High affinity IL-3 receptor complex dimer, inactive JAK2, High affinity GM-CSF receptor complex dimer, inactive JAK2, High affinity IL-5 receptor complex dimer, inactive JAK2
  High affinity IL-3 receptor complex dimer, inactive JAK2 = complex of 2 IL3:IL3RA:IL3RB:JAK2
  High affinity GM-CSF receptor complex dimer, inactive JAK2 = complex of 2 GM-CSF:GM-CSF receptor alpha subunit:Common beta chain:JAK2
  High affinity IL-5 receptor complex dimer, inactive JAK2 = complex of 2 IL5 homodimer:IL5RA:Common beta chain:JAK2
PMID: 8649415, 9422786, 7612228, 1400495, 1396555, 9057626, 8647804, 9766809, 18692472, 8007942, 8223433, 7567993, 2681215
Next: step 10, step 19, step 16

Step 10. JAK2 is phosphorylated, activated
JAK2 is tyrosine phosphorylated in response to IL-3 (Silvennoinen et al. 1993), GM-CSF (Quelle et al. 1994) and IL-5 (Cornelis et al. 1995) leading to kinase activity. Although structures of JAK kinase domains exist (e.g. Lucet et al. 2006) no complete structures of Janus kinases (JAKs) are available and the activation mechanism is poorly understood. Activation is believed to be a consequence of conformational changes, propagated from conformational changes in the common beta chain (Bc) following alpha-beta dimerization. This is believed to result in a trans-activation event whereby JAKs bound to activated, dimerized receptors phosphorylate and thereby activate each other (Quelle et al. 1994, Hou et al. 2002). This model is similar to IL2R activation of JAK1/3. In addition to the observed activation of JAK2 following stimulation with IL-3, IL-5 or GM-CSF, other supporting observations include: phosphorylation of JAK2 at Y1007 is critical for kinase activation (Feng et al. 1997, Lucet et al. 2006) and autophosphorylation at several other sites appears to regulate activity (e.g. Feener et al. 2004, Argetsinger et al. 2004, 2010). Only the critical Y1007 phosphorylation is represented for this reaction.
Constitutive activation of JAK2 resulting from the V617F mutation is present in over 95% of Polycythemia Vera patients (Dusa et al. 2010). F595 is indispensible for constitutive activation by V617F, but not for JAK2 activation, suggesting that this is not part of the cytokine-induced mechansim of JAK2 activation.
Equation: High affinity binding complex dimers of cytokine receptors using Bc, inactive JAK2 [plasma membrane] + 6 ATP [cytosol] -> High affinity binding complex dimers of cytokine receptors using Bc, activated JAK2 [plasma membrane] + 6 ADP [cytosol]
Catalysed by: High affinity binding complex dimers of cytokine receptors using Bc, inactive JAK2 [plasma membrane], non-membrane spanning protein tyrosine kinase activity (active unit: JAK2) (EC 2.7.10.2)
Where:
  High affinity binding complex dimers of cytokine receptors using Bc, activated JAK2 = any of IL3:IL3R active complex, p-Y1007-JAK2, High affinity GM-CSF receptor complex dimer, activated JAK2, High affinity IL-5 receptor complex dimer, p-JAK2
  IL3:IL3R active complex, p-Y1007-JAK2 = complex of 2 IL3:IL3RA:IL3RB:p-Y1007-JAK2
  IL3:IL3RA:IL3RB:p-Y1007-JAK2 = complex of IL3RB:p-Y1007-JAK2, IL3:IL3RA
  IL3RB:p-Y1007-JAK2 = complex of p-Y1007-JAK2, CSF2RB
  p-Y1007-JAK2: with O4'-phospho-L-tyrosine at 1007
  High affinity GM-CSF receptor complex dimer, activated JAK2 = complex of 2 GM-CSF:GM-CSF receptor alpha subunit:Common beta chain:p-JAK2
  GM-CSF:GM-CSF receptor alpha subunit:Common beta chain:p-JAK2 = complex of IL3RB:p-Y1007-JAK2, GM-CSF:GM-CSF receptor alpha subunit
  High affinity IL-5 receptor complex dimer, p-JAK2 = complex of 2 IL5 homodimer:IL5RA:Common beta chain:p-JAK2
  IL5 homodimer:IL5RA:Common beta chain:p-JAK2 = complex of IL3RB:p-Y1007-JAK2, IL5 homodimer:IL5RA
PMID: 9111318, 12479803, 20304997, 15143187, 20585391, 15143188, 8007942, 16174768, 7542592, 8378315
Next: step 11

Step 11. STAT5 is recruited by JAK2
Activated JAK2 binds to unphosphorylated STAT5; cytokine treatment of cells leads to JAK2 activation and promotes binding of JAK2 to unphosphorylated STAT5.
STAT5 proteins are considered the main targets of IL-3, IL-5 and GM-CSF signaling (Mui et al. 1995a, Mui et al. 1995b, Ihle, 2001), but other members of this family including STAT3 and STAT1 (Chin et al. 1996) can be involved, the STAT family member activated appears to depend on the cell line used in the study, rather than the cytokine (Reddy et al. 2000). IL-5 and GM-CSF increase STAT3 and 5 signaling (Caldenhoven et al. 1995, Stout et al. 2004).
Unphosphorylated STATs are cytoplasmic; tyrosine phosphorylation facilitates dimerization and translocation to the nucleus where they act as transcription factors. STATs were originally described as ligand-induced transcription factors in interferon-treated cells, subsequently they were shown to be critical in many signal transduction pathways associated with cytokines and neurokines including several interleukins, the interferons, erythropoietin, prolactin, growth hormone, oncostatin M (OSM), and ciliary neurotrophic factor (Darnell 1997, Reddy et al. 2000). JAK-STAT signaling is widely accepted as a primary signaling route for receptors that share the common beta subunit (Bc).
The role of the receptor itself in STAT5 binding is somewhat controversial because while STAT proteins can be recruited to tyrosine phosphorylated receptors via their SH2 domains (Greenlund et al. 1995, Li et al. 1997) binding of STAT5 to Bc has not been formally demonstrated (Guthridge et al. 1998), though tyrosine-phosphorylated peptides of Bc have been demonstrated to associate with STAT5, and anti-Bc or phosphotyrosine antibodies inhibited GM-CSF induced STAT5 DNA binding activity (Sakurai et al. 2000). Binding of JAK2 to STAT5 can occur in vitro when no receptor is present (Flores-Morales et al. 1998). STAT5 activation was seen when all six conserved cytoplasmic tyrosines in Bc were mutated to P (Okuda et al. 1997), but a C-terminal deletion mutant of Bc while able to activate JAK2 was unable to activate STAT5 (Smith et al. 1997). These observations suggest that JAK2 activation is a critical step in STAT signaling from Bc-containing receptors, but other factors may be required. It is not clear whether Bc is directly involved or not in STAT5 activation, but the specificity for particular STAT members is believed to be determined by STAT docking sites present on the receptor molecules, not JAK kinase preference (Reddy et al. 2000).
Equation: High affinity binding complex dimers of cytokine receptors using Bc, activated JAK2 [plasma membrane] + 3 STAT5A,STAT5B [cytosol] -> High affinity binding complex dimers of cytokine receptors using Bc. activated JAK2:STAT5 [plasma membrane]
Where:
  STAT5A,STAT5B = any of STAT5A, STAT5B
  High affinity binding complex dimers of cytokine receptors using Bc. activated JAK2:STAT5 = any of IL3:IL3R active complex, activated JAK2:STAT5, High affinity GM-CSF receptor complex dimer, activated JAK2:STAT5, High affinity IL-5 receptor complex dimer, activated JAK2:STAT5
  IL3:IL3R active complex, activated JAK2:STAT5 = complex of IL3:IL3R active complex, p-Y1007-JAK2, STAT5A,STAT5B
  High affinity GM-CSF receptor complex dimer, activated JAK2:STAT5 = complex of STAT5A,STAT5B, High affinity GM-CSF receptor complex dimer, activated JAK2
  High affinity IL-5 receptor complex dimer, activated JAK2:STAT5 = complex of STAT5A,STAT5B, High affinity IL-5 receptor complex dimer, p-JAK2
PMID: 11458499, 15528381, 7720707, 9121453, 9287210, 11122381, 10851052, 9630227, 7592760, 9389692, 9034328, 7796299, 9766809, 9685210, 7539031, 8614832
Next: step 12

Step 12. Activation of STAT5a/b by JAK2
JAK2 phosphorylates STAT5; phosphorylated STAT5 dimerizes and translocates to the nucleus (Darnell et al., 1994), binds DNA and activates target genes including c-fos, pim-1, oncostatin M, and Id-1 (Mui et al. 1996). STAT5 activation is believed to be the primary signaling mechanism for Bc (Ihle, 2001).
Equation: High affinity binding complex dimers of cytokine receptors using Bc. activated JAK2:STAT5 [plasma membrane] + 6 ATP [cytosol] -> 6 ADP [cytosol] + High affinity binding complex dimers of cytokine receptors using Bc, activated JAK2:p-STAT5 [plasma membrane]
Catalysed by: High affinity binding complex dimers of cytokine receptors using Bc. activated JAK2:STAT5 [plasma membrane], protein tyrosine kinase activity (EC 2.7.10.2)
Where:
  High affinity binding complex dimers of cytokine receptors using Bc, activated JAK2:p-STAT5 = any of IL3:IL3R active complex, activated JAK2:p-STAT5, High affinity GM-CSF receptor complex dimer, activated JAK2:p-STAT5, High affinity IL-5 receptor complex dimer, activated JAK2:p-STAT5
  IL3:IL3R active complex, activated JAK2:p-STAT5 = complex of IL3:IL3R active complex, p-Y1007-JAK2, p-STAT5A, p-STAT5B
  p-STAT5A, p-STAT5B = any of p-Y694-STAT5A, p-Y699-STAT5B
  p-Y694-STAT5A: with O4'-phospho-L-tyrosine at 694
  p-Y699-STAT5B: with O4'-phospho-L-tyrosine at 699
  High affinity GM-CSF receptor complex dimer, activated JAK2:p-STAT5 = complex of p-STAT5A, p-STAT5B, High affinity GM-CSF receptor complex dimer, activated JAK2
  High affinity IL-5 receptor complex dimer, activated JAK2:p-STAT5 = complex of High affinity IL-5 receptor complex dimer, p-JAK2, p-STAT5A, p-STAT5B
PMID: 11458499, 9685210, 8665850, 8197455
Next: step 13

Step 13. p-STAT5 dissociates from the receptor complex
Deletion mutants have demonstrated that STAT dimerization can occur independently of the binding of 2 STAT molecules by a dimeric receptor. Although this does not exclude the possibility that STATs may dimerize while still associated with the receptor complex, dimerization is believe to occur following the release of phosphorylated monomers (e.g. Turkson & Jove 2000).
Equation: High affinity binding complex dimers of cytokine receptors using Bc, activated JAK2:p-STAT5 [plasma membrane] -> High affinity binding complex dimers of cytokine receptors using Bc, activated JAK2 [plasma membrane] + 3 p-STAT5A, p-STAT5B [cytosol]
PMID: 11426647, 9030599
Next: step 14

Step 14. p-STAT5 dimerizes
Phosphorylated STAT5A and STAT5B form homodimers and heterodimers in the cytosol (Gaffen et al. 1996, Rosenthal et al. 1997, also inferred from mouse homologs). Phosphorylation of a critical tyrosine residue in the SH domain (Y694 in STAT5A and Y699 in STAT5B) and intramolecular interactions between hydrophobic residues in the SH domain are required for dimerization (inferred from mouse homologs).
Equation: 2 p-STAT5A, p-STAT5B -> 2x(p-STAT5A,p-STAT5B)
Takes place in: cytosol
Where:
  2x(p-STAT5A,p-STAT5B) = complex of 2 p-STAT5A, p-STAT5B
PMID: 9398404, 8702919
Follows, from another pathway: Phosphorylated STAT5 is released (in Interleukin-2 signaling); p-STAT5A, p-STAT5B dissociate from IL7:p-Y449-IL7R:JAK1:IL2RG:p-JAK3:p-STAT5A,p-STAT5B (in Interleukin-7 signaling); p-STAT5 dissociates from EPO:phospho-EPOR:phospho-JAK2:LYN:IRS2 (in Erythropoietin activates STAT5)
Next: step 15

Step 15. STAT5 dimers translocate to the nucleus
Interleukin-7 (IL7)-activated Signal transducer and activator of transcription 5A or 5B (typically referred to as STAT5) is recruited rapidly to the promoters of IL7-regulated genes (Ye et al. 2001, Stanton & Brodeur 2005).
Equation: 2x(p-STAT5A,p-STAT5B) [cytosol] -> p-STAT5 dimer [nucleoplasm]
Where:
  p-STAT5 dimer = complex of 2 p-STAT5
  p-STAT5 = any of p-Y694-STAT5A, p-Y699-STAT5B
PMID: 11728342, 15749844
Leads on, in another pathway, to: Phosphorylated STAT5 dimer binds the IL4R gene (in Differentiation of naive CD4+ T cells to T helper 2 cells (Th2 cells)); p-STAT5 dimers bind the BRWD1 gene promoter (in Interleukin-7 signaling); p-STAT5 binds CISH, SOCS1 and SOCS2 gene (in Interleukin-7 signaling); STAT5-dependent PIM1 gene expression downstream of FLT3 ITD and fusion mutants (in STAT5 activation downstream of FLT3 ITD mutants)

Step 16. IL3RB is phosphorylated on Ser-585
GM-CSF and IL-3 application lead to Ser-585 phosphorylation of the Common beta chain (Bc) shared with the IL-3 and IL-5 receptors (Stomski et al. 1999, Guthridge et al. 2000). PKA was identified as capable of phosphorylating Bc at S585 (Guthridge et al. 2000).
Equation: High affinity binding complex dimers of cytokine receptors using Bc, inactive JAK2 -> High affinity binding complex dimers of cytokine receptors using Bc, inactive JAK2, p(S589)-Bc
Takes place in: plasma membrane
Catalysed by: PRKACA [cytosol], cAMP-dependent protein kinase activity (EC 2.7.11.11)
Where:
  High affinity binding complex dimers of cytokine receptors using Bc, inactive JAK2, p(S589)-Bc = any of High affinity IL-3 receptor complex dimer, inactive JAK2, High affinity GM-CSF receptor complex dimer, inactive JAK2, p(S585)-Bc, High affinity IL-5 receptor complex dimer, inactive JAK2, p(S585)-Common beta chain
  High affinity GM-CSF receptor complex dimer, inactive JAK2, p(S585)-Bc = complex of 2 GM-CSF:GM-CSF receptor alpha subunit:p(S585)-Common beta chain:JAK2
  GM-CSF:GM-CSF receptor alpha subunit:p(S585)-Common beta chain:JAK2 = complex of GM-CSF:GM-CSF receptor alpha subunit, p-S585-IL3RB:JAK2
  p-S585-IL3RB:JAK2 = complex of p-S585-CSF2RB, JAK2
  p-S585-CSF2RB: with O-phospho-L-serine at 585
  High affinity IL-5 receptor complex dimer, inactive JAK2, p(S585)-Common beta chain = complex of 2 IL5 homodimer:IL5RA:p(S585)-Common beta chain:JAK2
  IL5 homodimer:IL5RA:p(S585)-Common beta chain:JAK2 = complex of IL5 homodimer:IL5RA, p-S585-IL3RB:JAK2
PMID: 10949031, 10477722
Next: step 17

Step 17. p-S585-IL3RB binds 14-3-3 proteins
The common beta chain (Bc), binds 14-3-3 zeta at a site that requires phosphorylation of Serine 585 (Stomski et al. 1999). Bc modifications that prevent Ser-585 phosphorylation do not recruit 14-3-3 zeta (Guthridge et al. 2000).
Equation: High affinity binding complex dimers of cytokine receptors using Bc, inactive JAK2, p(S589)-Bc [plasma membrane] + YWHAZ [cytosol] -> High affinity binding complex dimers of cytokine receptors using Bc, inactive JAK2, p(S589)-Bc:14-3-3 zeta [plasma membrane]
Where:
  High affinity binding complex dimers of cytokine receptors using Bc, inactive JAK2, p(S589)-Bc:14-3-3 zeta = complex of High affinity binding complex dimers of cytokine receptors using Bc, inactive JAK2, p(S589)-Bc, YWHAZ
PMID: 10949031, 10477722
Next: step 18

Step 18. 14-3-3 zeta binding allows recruitment of PI3K
Immunoprecipitation and kinase activity experiments demonstrated that Ser-585 phosphorylation of the common beta chain (Bc) was required for activation of PI3K activity in response to IL-3 and co-precipitation of Bc, 14-3-3 zeta and the p85 subunit of Class 1A PI3 kinases (Guthridge et al. 2000). Subsequent experiments confirmed that Ser-585 phosphorylation and PI3K activation are required to promote cell survival in response to GM-CSF, but not for proliferation responses, and that this mechanism is independent of Bc tyrosine phosphorylation (Guthridge et al. 2004). This is one of two mechanisms described for the recruitment of PI3K to the IL-3/IL-5/GM-CSF receptors; the other involves Bc tyrosine-593 phosphorylation-mediated recruitment of SHC1, GRB2 and GAB2.
Equation: High affinity binding complex dimers of cytokine receptors using Bc, inactive JAK2, p(S589)-Bc:14-3-3 zeta [plasma membrane] + p85-containing Class 1A PI3Ks [cytosol] -> High affinity binding complex dimers of cytokine receptors using Bc, inactive JAK2, p(S589)-Bc:14-3-3 zeta:p85-containing Class 1A PI3Ks [plasma membrane]
Where:
  p85-containing Class 1A PI3Ks = any of PI3K alpha, PI3K beta, PI3K delta
  PI3K alpha = complex of PIK3CA, PI3K-regulatory subunits
  PI3K-regulatory subunits = any of PIK3R1, PIK3R2, PIK3R3
  PI3K beta = complex of PI3K-regulatory subunits, PIK3CB
  PI3K delta = complex of PI3K-regulatory subunits, PIK3CD
  High affinity binding complex dimers of cytokine receptors using Bc, inactive JAK2, p(S589)-Bc:14-3-3 zeta:p85-containing Class 1A PI3Ks = complex of High affinity binding complex dimers of cytokine receptors using Bc, inactive JAK2, p(S589)-Bc:14-3-3 zeta, p85-containing Class 1A PI3Ks
PMID: 10949031, 12920017

Step 19. Tyrosine kinases phosphorylate the receptor
Phosphorylation of the receptor common beta chain (Bc) creates binding sites for proteins that trigger subsequent signaling cascades (Pawson & Scott, 1997). The cytoplasmic region of Bc contains several tyrosines that become phosphorylated on cytokine binding (Sorensen et al. 1989, Duronio et al. 1992, Sakamaki et al. 1992, Pratt et al. 1996). One site is Y766 (numbered as Y750 by Sakamaki et al. 1992 and many other publications). Phosphorylation of Bc in response to GM-CSF/IL3 is observed at low temperatures (4 degrees C) that prevent the phosphorylation of other proteins, suggesting that the kinase responsible is likely to be physically associated with the receptor complex prior to stimulation (Miyajima et al. 1993). JAK2 is activated in response to IL-3, IL-5 and GM-CSF but signaling via JAK/STAT is not dependent on Bc tyrosine phosphorylation (Okuda et al. 1997). Based on these observations and the role of JAK1/3 in IL-2 signaling, JAK2 is believed to be the most likely candidate responsible for the phosphorylation of Bc (Guthridge et al. 1998). To represent the possible phosphorylation of Bc by kinases other than JAK2, this reaction includes receptor complexes with both active and inactive JAK2. Phosphorylation is represented only where this is necesssary for subsequent signaling; phosphorylation at other positions is probable.
Equation: High affinity binding complex dimers of cytokine receptors using Bc, inactive JAK2 [plasma membrane] + 12 ATP [cytosol] -> 12 ADP [cytosol] + High affinity binding complex dimers of cytokine receptors using Bc, inactive JAK2, p(Y593,628)-Bc [plasma membrane]
Catalysed by: Tyrosine kinases that phosphorylate the Common beta chain [plasma membrane], protein tyrosine kinase activity (active unit: p-Y1007-JAK2) (EC 2.7.10.2)
Where:
  High affinity binding complex dimers of cytokine receptors using Bc, inactive JAK2, p(Y593,628)-Bc = any of IL3:IL3R active complex, JAK2:p-Y593,Y629-IL3RB, High affinity GM-CSF receptor complex dimer, inactive JAK2, p(Y593, 628)- Bc, High affinity IL-5 receptor complex dimer, inactive JAK2, p(Y593, 628)-Bc
  IL3:IL3R active complex, JAK2:p-Y593,Y629-IL3RB = complex of 2 IL3:IL3RA:p-Y593,Y628-IL3RB:JAK2
  IL3:IL3RA:p-Y593,Y628-IL3RB:JAK2 = complex of pY593,Y628-IL3RB:JAK2, IL3:IL3RA
  pY593,Y628-IL3RB:JAK2 = complex of p-Y593,Y628-CSF2RB, JAK2
  p-Y593,Y628-CSF2RB: with O4'-phospho-L-tyrosine at 593, O4'-phospho-L-tyrosine at 628
  High affinity GM-CSF receptor complex dimer, inactive JAK2, p(Y593, 628)- Bc = complex of 2 GM-CSF:GM-CSF receptor alpha subunit:p(Y593, 628)-Bc:JAK2
  GM-CSF:GM-CSF receptor alpha subunit:p(Y593, 628)-Bc:JAK2 = complex of pY593,Y628-IL3RB:JAK2, GM-CSF:GM-CSF receptor alpha subunit
  High affinity IL-5 receptor complex dimer, inactive JAK2, p(Y593, 628)-Bc = complex of 2 IL5 homodimer:IL5RA:p(Y593, 628)-Bc:JAK2
  IL5 homodimer:IL5RA:p(Y593, 628)-Bc:JAK2 = complex of IL5 homodimer:IL5RA, pY593,Y628-IL3RB:JAK2
  Tyrosine kinases that phosphorylate the Common beta chain = any of IL3:IL3R active complex, p-Y1007-JAK2, GM-CSF:GM-CSF receptor alpha subunit:Common beta chain:JAK2, GM-CSF:GM-CSF receptor alpha subunit:Common beta chain:p-JAK2, IL5 homodimer:IL5RA:Common beta chain:JAK2, IL5 homodimer:IL5RA:Common beta chain:p-JAK2, IL3:IL3RA:IL3RB:JAK2
PMID: 9405336, 1400495, 8647804, 9766809, 8400249, 2681215, 1396555, 9389692
Next: step 22, step 20

Step 20. Recruitment of SHC1 is mediated by Y593 of the common beta chain
Upon receptor activation, Shc is recruited to the receptor complex, where it becomes tyrosine phosphorylated. The recruitment of Shc is mediated by Y593 (Y577 in the mature peptide) of the common beta chain (Bc), which binds the PTB domain of Shc (Pratt et al. 1996).
Phosphorylated Shc interacts with Grb2 within a Grb2:Gab2 complex, promoting tyrosine phosphorylation of Gab2. The p85 subunit of PI3Kinases associates with phosphorylated Gab, and this induces activation of the catalytic p110 PI3K subunit leading to activation of Akt kinase, thereby regulating cell survival and/or proliferation.
Equation: 3 SHC1(1-583) [cytosol] + High affinity binding complex dimers of cytokine receptors using Bc, inactive JAK2, p(Y593,628)-Bc [plasma membrane] -> High affinity binding complex dimers of cytokine receptors using Bc, inactive JAK2, p(Y593,628)-Bc:SHC1 [plasma membrane]
Where:
  High affinity binding complex dimers of cytokine receptors using Bc, inactive JAK2, p(Y593,628)-Bc:SHC1 = any of IL3:IL3R active complex, inactive JAK2, phosphorylated Bc:SHC1, High affinity GM-CSF receptor complex dimer, inactive JAK2, phosphorylated Bc:SHC1, High affinity IL-5 receptor complex dimer, inactive JAK2, phosphorylated Bc:SHC1
  IL3:IL3R active complex, inactive JAK2, phosphorylated Bc:SHC1 = complex of SHC1(1-583), IL3:IL3R active complex, JAK2:p-Y593,Y629-IL3RB
  High affinity GM-CSF receptor complex dimer, inactive JAK2, phosphorylated Bc:SHC1 = complex of High affinity GM-CSF receptor complex dimer, inactive JAK2, p(Y593, 628)- Bc, SHC1(1-583)
  High affinity IL-5 receptor complex dimer, inactive JAK2, phosphorylated Bc:SHC1 = complex of High affinity IL-5 receptor complex dimer, inactive JAK2, p(Y593, 628)-Bc, SHC1(1-583)
PMID: 8647804, 10982827
Next: step 21

Step 21. SHC1 bound to the common beta chain becomes tyrosine phosphorylated
IL-3, IL-5 and GM-CSF all induce tyrosine phosphorylation of Shc (Dorsch et al. 1994). Three sites are known to mediate specific downstream associations; tyrosine Y427 (Salcini et al. 1994) mediates the subsequent association of Shc with Grb2 (Salcini et al. 1994). The identity of the kinase is unknown. Y349 and Y350 phosphorylation is not required for Ras-MAPK signaling but are involved in IL-3-induced cell survival (Gotoh et al. 1996).
Residue numbering used here refers to Uniprot P29353 where the p66 isoform has been selected as the canonical form. Literature references given here refer to the p52 isoform which lacks the first 110 residues, so Y427 is referred to as Y317 in Salcini et al. 1994, Y349 and Y350 as Y239 and Y240 in Gotoh et al. 1996.
Equation: High affinity binding complex dimers of cytokine receptors using Bc, inactive JAK2, p(Y593,628)-Bc:SHC1 -> High affinity binding complex dimers of cytokine receptors using Bc, inactive JAK2, p-(Y593,628)-Bc:p(427,349,350)-SHC1
Takes place in: plasma membrane
Catalysed by: Unknown tyrosine kinase [cytosol], protein tyrosine kinase activity (EC 2.7.10.2)
Where:
  High affinity binding complex dimers of cytokine receptors using Bc, inactive JAK2, p-(Y593,628)-Bc:p(427,349,350)-SHC1 = any of IL3:IL3R active complex, inactive JAK2, phosphorylated Bc:p(Y427,349,350)-SHC1, High affinity GM-CSF receptor complex dimer, inactive JAK2, phosphorylated Bc:p(Y427,349,350)-SHC1, High affinity IL-5 receptor complex dimer, inactive JAK2, phosphorylated Bc:p(Y427,349,350)-SHC1
  IL3:IL3R active complex, inactive JAK2, phosphorylated Bc:p(Y427,349,350)-SHC1 = complex of p-Y349,Y350,Y427-SHC1, IL3:IL3R active complex, JAK2:p-Y593,Y629-IL3RB
  p-Y349,Y350,Y427-SHC1: with O4'-phospho-L-tyrosine at 427, O4'-phospho-L-tyrosine at 349, O4'-phospho-L-tyrosine at 350
  High affinity GM-CSF receptor complex dimer, inactive JAK2, phosphorylated Bc:p(Y427,349,350)-SHC1 = complex of p-Y349,Y350,Y427-SHC1, High affinity GM-CSF receptor complex dimer, inactive JAK2, p(Y593, 628)- Bc
  High affinity IL-5 receptor complex dimer, inactive JAK2, phosphorylated Bc:p(Y427,349,350)-SHC1 = complex of p-Y349,Y350,Y427-SHC1, High affinity IL-5 receptor complex dimer, inactive JAK2, p(Y593, 628)-Bc
PMID: 8084588, 7513165, 8947042
Leads on, in another pathway, to: Phosphorylated SHC recruits GRB2:SOS1 (in Interleukin receptor SHC signaling); Phosphorylated SHC1 recruits SHIP (in Interleukin receptor SHC signaling); Phosphorylated SHC1 recruits GRB2:GAB2 (in Interleukin receptor SHC signaling)

Step 22. SHP1 and SHP2 bind the common beta chain
The common beta chain (Bc) has at least at least one direct binding site for SHP-1/SHP-2 (PTPN6/PTPN11). The SH2 domains of SHP1 and SHP2 associate with Y628 of Bc following IL-3 stimulation (Pei et al. 1994, Bone et al. 1997). SHPs act as regulators of signaling. SHP1 is thought to be a negative regulator of growth that terminates signals. Binding of SHP1 to EpoR leads to SHP1 activation and dephosphorylation of JAK2, terminating proliferative signals (Klingmuller et al. 1995). SHP1 has also been shown to interact directly and dephosphorylate JAK2 (Jiao et al. 1996). Although SHP-2 competes for the same binding site, it is thought to be a positive modulator. SHP2 associates with JAK1/2 and is phosphorylated at Y304 by these kinases, creating a GRB2 recognition motif (Yin et al. 1997). IL-3 induces the phosphorylation of SHP2 and its association with Grb2 (Welham et al. 1994). SHP2 could thereby act as an adaptor between Bc and Grb2 leading to activation of the ras/mitogen-activated protein kinase pathway. SHP2 can also associate with the p85 subunit of phosphatidylinositol 3-kinase (Welham et al. 1994) so SHP2 may also regulate this pathway.
Equation: SHP1,SHP2 [cytosol] + High affinity binding complex dimers of cytokine receptors using Bc, inactive JAK2, p(Y593,628)-Bc [plasma membrane] -> High affinity binding complex dimers of cytokine receptors using Bc, inactive JAK2,p(Y593,628)-Bc:SHP1, SHP2 [plasma membrane]
Where:
  SHP1,SHP2 = any of PTPN6, PTPN11
  High affinity binding complex dimers of cytokine receptors using Bc, inactive JAK2,p(Y593,628)-Bc:SHP1, SHP2 = complex of SHP1,SHP2, High affinity binding complex dimers of cytokine receptors using Bc, inactive JAK2, p(Y593,628)-Bc
PMID: 8995399, 8943354, 7522233, 9162089, 7528537, 7889566
Next: step 23, step 24

Step 23. SHP2 can recruit GRB2
SHP2 can associate with GRB2 (Stein-Gerlach et al. 1995). IL-3 induces the phosphorylation of SHP2 and its association with GRB2 (Welham et al. 1994).
SHP2 may act as a scaffold protein to recruit other signaling molecules, e.g. SHP2 was reported to link GRB2 to the receptor tyrosine kinase c-kit (Tauchi et al. 1994).
Equation: GRB2-1 + PTPN11 -> SHP2:GRB2
Takes place in: cytosol
Where:
  SHP2:GRB2 = complex of GRB2-1, PTPN11
PMID: 7559570, 7523381, 7522233

Step 24. SHP1 and SHP2 dephosphorylate Y628 of IL3RB
Synthetic phosphopeptides based on Bc were dephosphorylated by SHP1 and SHP2, peptides phosphorylated at Y628 were the best substrate followed by those phosphorylated at Y766.
Equation: High affinity binding complex dimers of cytokine receptors using Bc, inactive JAK2,p(Y593,628)-Bc:SHP1, SHP2 -> High affinity binding complex dimers of cytokine receptors using Bc, inactive JAK2,p(Y593)-Bc:SHP1, SHP2
Takes place in: plasma membrane
Catalysed by: High affinity binding complex dimers of cytokine receptors using Bc, inactive JAK2,p(Y593,628)-Bc:SHP1, SHP2, protein tyrosine phosphatase activity (active unit: SHP1,SHP2) (EC 3.1.3.48)
Where:
  High affinity binding complex dimers of cytokine receptors using Bc, inactive JAK2,p(Y593)-Bc:SHP1, SHP2 = complex of High affinity binding complex dimers of cytokine receptors using Bc, inactive JAK2, p(Y593)-Bc, SHP1,SHP2
  High affinity binding complex dimers of cytokine receptors using Bc, inactive JAK2, p(Y593)-Bc = any of IL3:IL3R active complex, inactive JAK2, p(Y593)-Bc, High affinity GM-CSF receptor complex dimer, inactive JAK2, p(Y593)- Bc, High affinity IL-5 receptor complex dimer, inactive JAK2, p(Y593)-Bc
  IL3:IL3R active complex, inactive JAK2, p(Y593)-Bc = complex of 2 IL3RA:IL3:p(Y593)-IL3RB:JAK2
  IL3RA:IL3:p(Y593)-IL3RB:JAK2 = complex of p(Y593)-Bc:JAK2, IL3:IL3RA
  p(Y593)-Bc:JAK2 = complex of JAK2, p-Y593-CSF2RB
  p-Y593-CSF2RB: with O4'-phospho-L-tyrosine at 593
  High affinity GM-CSF receptor complex dimer, inactive JAK2, p(Y593)- Bc = complex of 2 GM-CSF:GM-CSF receptor alpha subunit:p(Y593)-Bc:JAK2
  GM-CSF:GM-CSF receptor alpha subunit:p(Y593)-Bc:JAK2 = complex of GM-CSF:GM-CSF receptor alpha subunit, p(Y593)-Bc:JAK2
  High affinity IL-5 receptor complex dimer, inactive JAK2, p(Y593)-Bc = complex of 2 IL5 homodimer:IL5RA:p(Y593)-Bc:JAK2
  IL5 homodimer:IL5RA:p(Y593)-Bc:JAK2 = complex of IL5 homodimer:IL5RA, p(Y593)-Bc:JAK2
PMID: 9162089

Step 25. IL3 stimulation induces Vav binding to Tec kinase
IL3 stimulation induces rapid and transient tyrosine-phosphorylation of Vav and the binding of Vav to Tec kinase through Tec homology domains. (Machide et al. 1995). Vav1 and Tec were seen to associate into a complex with the activated prolactin receptor (Kline et al. 2001). These reports were interpreted as Tec enhancing Vav GEF activity, but it has been suggested that Vav might contribute to Tec activation in T cell signaling (Reynolds et al. 2002). Tec kinases generally require PI3K-dependent membrane translocation and phosphorylation of the kinase domain, often by an Src family kinase, for activation (Takesono et al. 2002).
Equation: TEC + VAV1 -> TEC:VAV1
Takes place in: cytosol
Where:
  TEC:VAV1 = complex of TEC, VAV1
PMID: 11328862, 11994416, 7651724, 12118060

Members (sub-pathways included) (44): BLNK, CBL, CRK, CRKL, CSF2, CSF2RA, CSF2RB, FYN, GAB2, GRB2, HCK, IL2, IL2RA, IL2RB, IL2RG, IL3, IL3RA, IL5, IL5RA, INPP5D, INPPL1, JAK1, JAK2, JAK3, LYN, PIK3CA, PIK3CB, PIK3CD, PIK3R1, PIK3R2, PIK3R3, PRKACA, PTPN11, PTPN6, RAPGEF1, SHC1, SOS1, STAT5A, STAT5B, SYK, TEC, VAV1, YES1, YWHAZ